Protein: SUPT16H (SPT16 homolog, facilitates chromatin remodeling subunit)
Species: Homo sapiens
Database: PhosphoSitePlus regulatory sites
Protein type: Transcription initiation complex
UniProt: Q9Y5B9

Modified sites with a known effect (2):
- K674 ubiquitylation: IRPNIAQkRMQGSLE | domain SPT16 | function: molecular association, regulation | process: cell cycle regulation; chromatin organization, altered | protein binding: H3 (disrupted); H4 (disrupted) | note: K674 ubiquitylation of SPT16 regulates DNA replication-coupled histone incorporation into chromatin | PMID 35320725
- K674 acetylation: IRPNIAQkRMQGSLE | domain SPT16 | function: protein stabilization; molecular association, regulation | protein binding: BRD4 (induced) | note: SPT16H?BRD4  interacts with HDAC1 and EZH2 contributing to gene silencing, IFN signaling via epigenetic suppression | PMID 35904816
